RHEA:85707: (2E,6E)-farnesyl diphosphate = (2Z,4E)-alpha-ionylideneethane + diphosphate

Left side:
- (2E,6E)-farnesyl diphosphate [2-trans,6-trans-farnesyl diphosphate(3−)]: CHEBI:175763; formula C15H25O7P2, charge -3; SMILES CC(C)=CCC/C(C)=C/CC/C(C)=C/COP(=O)([O-])OP(=O)([O-])[O-]
Right side:
- (2Z,4E)-alpha-ionylideneethane [(2Z,4E)-α-ionylideneethane]: CHEBI:234501; formula C15H24, charge 0; SMILES C/C=C(C)\C=C\[C@H]1C(C)=CCCC1(C)C
- diphosphate [diphosphate(3−)]: CHEBI:33019; formula HO7P2, charge -3; SMILES O=P([O-])([O-])OP(=O)([O-])O
Reaction SMILES (left to right): CC(C)=CCC/C(C)=C/CC/C(C)=C/COP(=O)([O-])OP(=O)([O-])[O-]>>C/C=C(C)\C=C\[C@H]1C(C)=CCCC1(C)C.O=P([O-])([O-])OP(=O)([O-])O
Status: approved, chemically balanced.
Comment: Multi-step reaction: RHEA:27425 + RHEA:85711 + RHEA:85715

Enzymes curated in Swiss-Prot (5 proteins, 5 organisms):
- Botrytis cinerea (Noble rot fungus) (Botryotinia fuckeliana): aba3, Alpha-ionylideneethane synthase aba3 (Q14RS2; physiological direction left-to-right; experimental; PMID:30226766)
- Botrytis cinerea (strain B05.10) (Noble rot fungus) (Botryotinia fuckeliana): aba3, Alpha-ionylideneethane synthase aba3 (A0A384JQC9; physiological direction left-to-right; experimental; PMID:30226766, PMID:39747870)
- Rutstroemia sp. (strain NJR-2017a WRK4): ABA3, Alpha-ionylideneethane synthase ABA3 (P0DY63; physiological direction left-to-right; experimental; PMID:39747870)
- Leptosphaeria maculans (strain JN3 / isolate v23.1.3 / race Av1-4-5-6-7-8) (Blackleg fungus) (Phoma lingam): abl3, Alpha-ionylideneethane synthase abl3 (E5A7E2; physiological direction left-to-right; curator inference; PMID:31034868)
- Pyricularia oryzae (strain Y34) (Rice blast fungus) (Magnaporthe oryzae): ABA3, Alpha-ionylideneethane synthase ABA3 (L7IKV1; physiological direction left-to-right; curator inference; PMID:28469630)

Literature: PMID:30226766, PMID:39747870
